# Norovirus protein p48
KEGG ortholog K25320
Symbol: NS1_2

## Pathways
Viral replication (map03240)

## Functional classification
KEGG Orthology (KO) > Brite Hierarchies > Viral protein families > Viral proteins
Viral proteins > +ssRNA viruses > Norovirus

## References
Jiang X et al. Sequence and genomic organization of Norwalk virus. Virology 195:51-61 (1993) PMID:8391187
